A human disease entry

[Genes]
- ASPRV1 (aspartic peptidase retroviral like 1)

[Pathways]
- Cornified envelope formation (hsa04382)

[Networks]
- Cornified envelope formation (nt06545)

Name of this disease: Autosomal dominant lamellar ichthyosis
KEGG disease H02449
Category: Congenital malformation

Autosomal dominant lamellar ichthyosis (ADLI) is a skin disorder caused by mutations in ASPRV1. Clinical and histologic features are similar to those of autosomal-recessive lamellar ichthyosis. ASPRV1 encodes a mammalian-specific and stratified epithelia-specific protease important in processing of filaggrin, a critical component of the uppermost epidermal layer.

[Classification]
- Human diseases in ICD-11 classification > 14 Diseases of the skin > Genetic or developmental disorders affecting the skin > EC20  Genetic disorders of keratinisation
- Pathway-based classification of diseases > Cellular process > nt06545  Cornified envelope formation

[Cross-references]
- ICD-11: EC20.0Y
- MeSH: C537263
- OMIM: 146750

[References]
- Boyden LM et al. Mutations in ASPRV1 Cause Dominantly Inherited Ichthyosis. Am J Hum Genet 107:158-163 (2020) doi:10.1016/j.ajhg.2020.05.013
- Kolde G et al. Autosomal-dominant lamellar ichthyosis: ultrastructural characteristics of a new type of congenital ichthyosis. Arch Dermatol Res 278:1-5 (1985) PMID:4096524
